Organism: Verminephrobacter eiseniae (strain EF01-2)

Sub-pathway: S-adenosyl-L-methionine from L-methionine
Step 1 of 1: S-adenosylmethionine synthase, gene metK (Veis_4844), UniProt A1WSC8, EC 2.5.1.6
  L-methionine + ATP + H2O = S-adenosyl-L-methionine + phosphate + diphosphate [RHEA:21080]
  Cofactors: Mg(2+), K(+)
  Location: Cytoplasm
  Function: Catalyzes the formation of S-adenosylmethionine (AdoMet) from methionine and ATP. The overall synthetic reaction is composed of two sequential steps, AdoMet formation and the subsequent tripolyphosphate hydrolysis which occurs prior to release of AdoMet from the enzyme.
  Evidence for the pathway: by sequence model

Pathway: S-adenosyl-L-methionine biosynthesis (amino-acid biosynthesis) in Verminephrobacter eiseniae (strain EF01-2).
